Putative lipase ATG15 (gene ATG15, UniProt A6REI4, HMDBP12120); also called Autophagy-related protein 15

Organism: Histoplasma mississippiense
EC: 3.1.1.3
Specific function: Lipase which is essential for lysis of subvacuolar cytoplasm to vacuole targeted bodies and intravacuolar autophagic bodies. Involved in the lysis of intravacuolar multivesicular body (MVB) vesicles. The intravacuolar membrane disintegration by ATG15 is critical to life span extension (By similarity).
Domains: Lipase_3 (PF01764)

Associated metabolites:
Diacylglycerol

Pathways:
Autophagy - yeast (map04138); Glycerolipid metabolism (map00561)

Gene Ontology:
Biological process: autophagy; lipid catabolic process
Cellular component: multivesicular body membrane; integral to membrane
Molecular function: triglyceride lipase activity

References:
PMID 19717792